The original P3HB synthesis pathway (A, B) and the calculated optimal P3HB synthesis pathway ( C, D) with flux distribution in E.coli using xylose or glycerol as sole carbon source
Engineering NOG-pathway in Escherichia coli for poly-(3-hydroxybutyrate) production from low cost carbon sources. Yangyang Zheng, et al. Bioengineered. 2018;9(1):209-213. PMC5972911, F1

The original P3HB synthesis pathway (A, B) and the calculated optimal P3HB synthesis pathway ( C, D) with flux distribution in E.coli using xylose or glycerol as sole carbon source. The numbers show the reaction fluxes of each reaction. Abbreviations:Xu5P, xylulose 5-phosphate; R5P, ribulose 5-phosphate; G3P, glyceraldehyde 3-phosphate; S7P, sedoheptulose 7-phosphate; E4P, erythrose 4-phosphate; F6P, fructose 6-phosphate; Pyr, pyruvate; AcP, acetyl phosphate; DHA, dihydroxyacetone; DHAP, dihydroxyacetone phosphate; PEP, phosphoenolpyruvate.
